# CMP-3-deoxy-D- manno -octulosonate biosynthesis I (PWY-1269)

Organism: Pseudomonas aeruginosa PAO1
Source: PAMDB

## Proteins
2-dehydro-3-deoxyphosphooctonate aldolase (kdsA, PA3636); 3-deoxy-manno-octulosonate cytidylyltransferase (kdsB, PA2979)

## Metabolites
Water; phosphate; diphosphate; phosphoenolpyruvate; D-arabinose 5-phosphate; D-ribulose 5-phosphate; 3-deoxy-D-manno-octulosonate; 3-deoxy-D-manno-octulosonate 8-phosphate; CMP-3-deoxy-α-D-manno-octulosonate; CTP